Reaction class: O1a-O2a:*-S4a:C1y-C1y
KEGG reaction class RC00231 (atom-type changes at the reaction centre, the different atoms and the matched atoms)

Substrate-product pairs
- Cholesterol / Cholesterol sulfate
- Chondroitin / Chondroitin 4-sulfate
- alpha,alpha-Trehalose / 2-Sulfotrehalose
- Dehydroepiandrosterone / Dehydroepiandrosterone sulfate
- Lactosylceramide / Lactosylceramide sulfate
- 4-Deoxy-beta-D-gluc-4-enuronosyl-(1,3)-N-acetyl-D-galactosamine / 4-Deoxy-beta-D-gluc-4-enuronosyl-(1,3)-N-acetyl-D-galactosamine 4-sulfate
- Dermatan / Dermatan 4-sulfate
- Pregnenolone / 3beta-Hydroxypregn-5-en-20-one sulfate
- Taurolithocholate / Taurolithocholate sulfate
- Galactosylceramide / Sulfatide
- Glycochenodeoxycholate / Glycochenodeoxycholate 7-sulfate
- Digalactosylceramide / Digalactosylceramide sulfate
- Sulfoglycolithocholate / Glycolithocholate
- [Heparan sulfate]-glucosamine 3-sulfate / [Heparan sulfate]-glucosamine
- Seminolipid / Galactosyl-1-alkyl-2-acylglycerol
- Heparan sulfate containing L-iduronate 2-sulfate / 3-O-Sulfated heparan sulfate containing L-iduronate 2-sulfate

Reactions
- 3'-Phosphoadenylyl sulfate + Chondroitin <=> Adenosine 3',5'-bisphosphate + Chondroitin 4-sulfate (R02180)
- Dehydroepiandrosterone sulfate + H2O <=> Dehydroepiandrosterone + Sulfate (R03404)
- 3'-Phosphoadenylyl sulfate + Dehydroepiandrosterone <=> Adenosine 3',5'-bisphosphate + Dehydroepiandrosterone sulfate (R03405)
- 4-Deoxy-beta-D-gluc-4-enuronosyl-(1,3)-N-acetyl-D-galactosamine 4-sulfate + H2O <=> 4-Deoxy-beta-D-gluc-4-enuronosyl-(1,3)-N-acetyl-D-galactosamine + Sulfate (R03517)
- 3'-Phosphoadenylyl sulfate + Taurolithocholate <=> Adenosine 3',5'-bisphosphate + Taurolithocholate sulfate (R03987)
- 3'-Phosphoadenylyl sulfate + Galactosylceramide <=> Adenosine 3',5'-bisphosphate + Sulfatide (R04017)
- Sulfatide + H2O <=> Galactosylceramide + Sulfate (R04856)
- 3'-Phosphoadenylyl sulfate + Digalactosylceramide <=> Adenosine 3',5'-bisphosphate + Digalactosylceramide sulfate (R05105)
- 3'-Phosphoadenylyl sulfate + [Heparan sulfate]-glucosamine <=> Adenosine 3',5'-bisphosphate + [Heparan sulfate]-glucosamine 3-sulfate (R05798)
- 3'-Phosphoadenylyl sulfate + Glycolithocholate <=> Adenosine 3',5'-bisphosphate + Sulfoglycolithocholate (R07287)
- 3'-Phosphoadenylyl sulfate + Glycochenodeoxycholate <=> Adenosine 3',5'-bisphosphate + Glycochenodeoxycholate 7-sulfate (R07289)
- Cholesterol + Sulfate <=> Cholesterol sulfate + H2O (R08941)
- Pregnenolone + Sulfate <=> 3beta-Hydroxypregn-5-en-20-one sulfate + H2O (R08942)
- Cholesterol + 3'-Phosphoadenylyl sulfate <=> Cholesterol sulfate + Adenosine 3',5'-bisphosphate (R08977)
- Pregnenolone + 3'-Phosphoadenylyl sulfate <=> 3beta-Hydroxypregn-5-en-20-one sulfate + Adenosine 3',5'-bisphosphate (R08978)
- 3'-Phosphoadenylyl sulfate + Galactosyl-1-alkyl-2-acylglycerol <=> Adenosine 3',5'-bisphosphate + Seminolipid (R10805)
- 3'-Phosphoadenylyl sulfate + Dermatan <=> Adenosine 3',5'-bisphosphate + Dermatan 4-sulfate (R10873)
- 3'-Phosphoadenylyl sulfate + alpha,alpha-Trehalose <=> Adenosine 3',5'-bisphosphate + 2-Sulfotrehalose (R10971)
- 3'-Phosphoadenylyl sulfate + Lactosylceramide <=> Adenosine 3',5'-bisphosphate + Lactosylceramide sulfate (R12960)
- Lactosylceramide sulfate + H2O <=> Lactosylceramide + Sulfate (R12961)
- 3'-Phosphoadenylyl sulfate + Heparan sulfate containing L-iduronate 2-sulfate <=> Adenosine 3',5'-bisphosphate + 3-O-Sulfated heparan sulfate containing L-iduronate 2-sulfate (R13048)

Pathways
- Steroid hormone biosynthesis (rn00140)
- Ether lipid metabolism (rn00565)
- Sphingolipid metabolism (rn00600)
- Metabolic pathways (rn01100)

Orthologs
- alcohol sulfotransferase [EC:2.8.2.2] (K01015)
- chondroitin 4-sulfotransferase 11 [EC:2.8.2.5] (K01017)
- galactosylceramide sulfotransferase [EC:2.8.2.11] (K01019)
- arylsulfatase [EC:3.1.6.1] (K01130)
- steryl-sulfatase [EC:3.1.6.2] (K01131)
- arylsulfatase A [EC:3.1.6.8] (K01134)
- chondroitin 4-sulfotransferase 12 [EC:2.8.2.5] (K04742)
- chondroitin 4-sulfotransferase 13 [EC:2.8.2.5] (K07779)
- [heparan sulfate]-glucosamine 3-sulfotransferase 3 [EC:2.8.2.30] (K07809)
- dermatan 4-sulfotransferase 1 [EC:2.8.2.35] (K08105)
- trehalose 2-sulfotransferase [EC:2.8.2.37] (K21014)
